Relations of Homo sapiens CEP78 in Comparative Toxicogenomics Database, through Pathway Commons

CEP78 is affected by Copper [PMID 20971185]; Enterolactone [PMID 19167446]; N(alpha)-methyl-L-tryptophan [PMID 31054353]; Resveratrol [PMID 19167446]; acrolein [PMID 32699268]; acrylamide [PMID 32763439]; all-trans-retinoic acid [PMID 23724009, 33167477]; alpha-pinene [PMID 32699268]; benzo[a]pyrene [PMID 27901495, 30157460]; bisphenol A [PMID 31601247]; cadmium atom [PMID 35301059]; caffeine [PMID 35688186]; calcitriol [PMID 21592394]; cannabidiol [PMID 27918106]; coumestrol [PMID 19167446]; cyclosporin A [PMID 25562108]; dimethylarsinous acid [PMID 23487506]; dioxygen [PMID 26516004]; glycidyl methacrylate [PMID 36641056]; methylmercury chloride [PMID 28001369]; ozone [PMID 32699268]; paracetamol [PMID 22230336, 33387578]; perfluorohexanesulfonic acid [PMID 25812627]; perfluorononanoic acid [PMID 25812627, 32588087]; perfluorooctane-1-sulfonic acid [PMID 25812627].
CEP78 is affected by perfluorooctanoic acid [PMID 25812627]; propanal [PMID 26079696]; quercetin [PMID 21632981]; sunitinib [PMID 31533062]; testosterone [PMID 21592394]; volatile organic compound [PMID 32699268].